DPYSL4 (Homo sapiens): relations recorded in HumanCyc
The pairs below are inferred automatically from reactions and complexes. Any citations are for those, not for the pair itself.

DPYSL4 controls consumption of hydantoin.
DPYSL4 controls production of N-carbamoylglycine.